Ketoconazole (part 2 of 4)
Homo sapiens, Comparative Toxicogenomics Database, MeSH D007654

- Ketoconazole inhibits the reaction [[CYP3A4 protein co-treated with GSTP1 protein co-treated with Glutathione] results in increased abundance of 5-hydroxydiclofenac] (PMID 24246759)
- Ketoconazole inhibits the reaction [CYP3A4 protein promotes the reaction [Oxygen deficiency results in increased expression of EPO mRNA]] (PMID 21566342)
- Ketoconazole inhibits the reaction [CYP3A4 protein promotes the reaction [Oxygen deficiency results in increased expression of VEGFA mRNA]] (PMID 21566342)
- Ketoconazole inhibits the reaction [CYP3A4 protein results in decreased abundance of Midazolam] (PMID 12695342)
- Ketoconazole inhibits the reaction [CYP3A4 protein results in decreased methylation of adinazolam] (PMID 9600717)
- Ketoconazole inhibits the reaction [CYP3A4 protein results in decreased methylation of mono-N-demethyladinazolam] (PMID 9600717)
- Ketoconazole inhibits the reaction [CYP3A4 protein results in decreased susceptibility to Docetaxel] (PMID 33775687, 34780725)
- Ketoconazole inhibits the reaction [CYP3A4 protein results in increased abundance of 1-hydroxymethylmidazolam] (PMID 12695342)
- Ketoconazole inhibits the reaction [CYP3A4 protein results in increased chemical synthesis of 11,12-epoxy-5,8,14-eicosatrienoic acid] (PMID 12675279)
- Ketoconazole inhibits the reaction [CYP3A4 protein results in increased chemical synthesis of 14,15-epoxy-5,8,11-eicosatrienoic acid] (PMID 12675279)
- Ketoconazole inhibits the reaction [CYP3A4 protein results in increased chemical synthesis of 1-hydroxymethylmidazolam] (PMID 12695342, 20233841, 21915887)
- Ketoconazole inhibits the reaction [CYP3A4 protein results in increased chemical synthesis of 3'-p-hydroxypaclitaxel] (PMID 12237780)
- Ketoconazole inhibits the reaction [CYP3A4 protein results in increased chemical synthesis of 4-hydroxymidazolam] (PMID 12695342)
- Ketoconazole inhibits the reaction [CYP3A4 protein results in increased chemical synthesis of 5,6-epoxy-8,11,14-eicosatrienoic acid] (PMID 12675279)
- Ketoconazole inhibits the reaction [CYP3A4 protein results in increased chemical synthesis of 6 beta-hydroxytestosterone] (PMID 20233841, 20863320, 21915887)
- Ketoconazole inhibits the reaction [CYP3A4 protein results in increased chemical synthesis of 8,9-epoxyeicosatrienoic acid] (PMID 12675279)
- Ketoconazole inhibits the reaction [CYP3A4 protein results in increased chemical synthesis of clozapine N-oxide] (PMID 18809730)
- Ketoconazole inhibits the reaction [CYP3A4 protein results in increased chemical synthesis of norclozapine] (PMID 18809730)
- Ketoconazole inhibits the reaction [CYP3A4 protein results in increased degradation of Clopidogrel] (PMID 22651985)
- Ketoconazole inhibits the reaction [CYP3A4 protein results in increased degradation of Ticlopidine] (PMID 22651985)
- Ketoconazole inhibits the reaction [CYP3A4 protein results in increased glutathionylation of dauricine] (PMID 19358519)
- Ketoconazole inhibits the reaction [CYP3A4 protein results in increased hydrolysis of Testosterone] (PMID 11377097)
- Ketoconazole inhibits the reaction [CYP3A4 protein results in increased hydroxylation of Carbofuran] (PMID 15560889)
- Ketoconazole inhibits the reaction [CYP3A4 protein results in increased hydroxylation of Cholecalciferol] (PMID 16207822)
- Ketoconazole inhibits the reaction [CYP3A4 protein results in increased hydroxylation of Metoprolol] (PMID 30087611)
- Ketoconazole inhibits the reaction [CYP3A4 protein results in increased hydroxylation of Midazolam] (PMID 12695342, 20233841, 23876819)
- Ketoconazole inhibits the reaction [CYP3A4 protein results in increased hydroxylation of mono-N-desethylamiodarone] (PMID 27485346)
- Ketoconazole inhibits the reaction [CYP3A4 protein results in increased hydroxylation of nefazodone] (PMID 27485346)
- Ketoconazole inhibits the reaction [CYP3A4 protein results in increased hydroxylation of Nifedipine] (PMID 18846481)
- Ketoconazole inhibits the reaction [CYP3A4 protein results in increased hydroxylation of Testosterone] (PMID 20233841, 20863320, 23876819)
- Ketoconazole inhibits the reaction [[CYP3A4 protein results in increased hydroxylation of Testosterone] which results in increased chemical synthesis of 6 beta-hydroxytestosterone] (PMID 28238727)
- Ketoconazole inhibits the reaction [[CYP3A4 protein results in increased hydroxylation of Testosterone] which results in increased chemical synthesis of Hydroxytestosterones] (PMID 28238727)
- Ketoconazole inhibits the reaction [CYP3A4 protein results in increased metabolism of 8-epidiosbulbin E acetate] (PMID 26286065)
- Ketoconazole inhibits the reaction [CYP3A4 protein results in increased metabolism of and results in decreased abundance of Quetiapine Fumarate] (PMID 16390352)
- Ketoconazole inhibits the reaction [CYP3A4 protein results in increased metabolism of Arachidonic Acid] (PMID 12675279)
- Ketoconazole inhibits the reaction [CYP3A4 protein results in increased metabolism of bufalin] (PMID 22178124)
- Ketoconazole inhibits the reaction [CYP3A4 protein results in increased metabolism of bufogenin] (PMID 22178124)
- Ketoconazole inhibits the reaction [CYP3A4 protein results in increased metabolism of cabozantinib] (PMID 31293154)
- Ketoconazole inhibits the reaction [CYP3A4 protein results in increased metabolism of carbosulfan] (PMID 20307514)
- Ketoconazole inhibits the reaction [CYP3A4 protein results in increased metabolism of cinobufagin] (PMID 22178124)
- Ketoconazole inhibits the reaction [CYP3A4 protein results in increased metabolism of eldecalcitol] (PMID 26038696)
- Ketoconazole inhibits the reaction [CYP3A4 protein results in increased metabolism of Felodipine] (PMID 23876819)
- Ketoconazole inhibits the reaction [CYP3A4 protein results in increased metabolism of laquinimod] (PMID 15764719)
- Ketoconazole inhibits the reaction [CYP3A4 protein results in increased metabolism of Midazolam] (PMID 21915887, 23850985, 28119166)
- Ketoconazole inhibits the reaction [CYP3A4 protein results in increased metabolism of Terfenadine] (PMID 15869686)
- Ketoconazole inhibits the reaction [CYP3A4 protein results in increased metabolism of Testosterone] (PMID 12569440, 21915887, 23850985)
- Ketoconazole inhibits the reaction [CYP3A4 protein results in increased metabolism of Triazolam] (PMID 10952769)
- Ketoconazole inhibits the reaction [CYP3A4 protein results in increased metabolism of YM 758] (PMID 19230594)
- Ketoconazole inhibits the reaction [CYP3A4 protein results in increased oxidation of 2-oxo-clopidogrel] (PMID 19812348)
- Ketoconazole inhibits the reaction [CYP3A4 protein results in increased oxidation of 7-benzyloxy-4-trifluoromethylcoumarin] (PMID 19299527)
- Ketoconazole inhibits the reaction [CYP3A4 protein results in increased oxidation of dimemorfan] (PMID 19593786)
- Ketoconazole inhibits the reaction [CYP3A4 protein results in increased oxidation of Lithocholic Acid] (PMID 31102695)
- Ketoconazole inhibits the reaction [CYP3A4 protein results in increased oxidation of Nifedipine] (PMID 20863320, 23146034)
- Ketoconazole inhibits the reaction [CYP3A4 protein results in increased oxidation of Paclitaxel] (PMID 12237780)
- Ketoconazole inhibits the reaction [CYP3A4 protein results in increased susceptibility to Amodiaquine] (PMID 31629065)
- [Ketoconazole inhibits the reaction [CYP3A4 protein results in increased susceptibility to Amodiaquine]] which results in decreased expression of MCL1 protein (PMID 31629065)
- Ketoconazole inhibits the reaction [CYP3A4 protein results in increased susceptibility to Clopidogrel] (PMID 22651985)
- Ketoconazole inhibits the reaction [CYP3A4 protein results in increased susceptibility to Endosulfan] (PMID 20507880)
- Ketoconazole inhibits the reaction [CYP3A4 protein results in increased susceptibility to Ticlopidine] (PMID 22651985)
- Ketoconazole inhibits the reaction [[desethylamiodarone co-treated with CYP3A4 protein] results in increased expression of TNF mRNA] (PMID 22785256)
- Ketoconazole inhibits the reaction [erdafitinib results in decreased activity of CYP3A4 protein] (PMID 34189909)
- Ketoconazole inhibits the reaction [NR1I2 protein promotes the reaction [piperine results in increased expression of CYP3A4 mRNA]] (PMID 23707768)
- Ketoconazole inhibits the reaction [NR1I2 protein promotes the reaction [piperine results in increased expression of CYP3A4 protein]] (PMID 23707768)
- Ketoconazole inhibits the reaction [NR1I2 protein promotes the reaction [Rifampin results in increased expression of CYP3A4 mRNA]] (PMID 23707768)
- Ketoconazole inhibits the reaction [NR1I2 protein promotes the reaction [Rifampin results in increased expression of CYP3A4 protein]] (PMID 23707768)
- Ketoconazole inhibits the reaction [Paclitaxel results in increased expression of CYP3A4 mRNA] (PMID 16819505, 17438109)
- Ketoconazole inhibits the reaction [Paclitaxel results in increased expression of CYP3A4 protein] (PMID 16819505)
- Ketoconazole inhibits the reaction [Phenobarbital results in increased expression of CYP3A4 mRNA] (PMID 16608920)
- Ketoconazole inhibits the reaction [Rifampin promotes the reaction [NR1I2 protein results in increased expression of CYP3A4 mRNA]] (PMID 21402137)
- Ketoconazole inhibits the reaction [Rifampin results in increased activity of CYP3A4 protein] (PMID 16146350)
- Ketoconazole inhibits the reaction [Rifampin results in increased expression of CYP3A4 mRNA] (PMID 16608920, 16819505, 17438109)
- Ketoconazole inhibits the reaction [Rifampin results in increased expression of CYP3A4 protein] (PMID 16819505)
- Ketoconazole inhibits the reaction [U 0126 affects the activity of CYP3A4 protein] (PMID 24819614)
- [Ketoconazole results in decreased activity of CYP3A4 protein] which results in decreased chemical synthesis of 1-hydroxymethylmidazolam (PMID 10997946)
- [Ketoconazole results in decreased activity of CYP3A4 protein] which results in decreased degradation of vanoxerine (PMID 11502731)
- [Ketoconazole results in decreased activity of CYP3A4 protein] which results in decreased hydroxylation of Midazolam (PMID 10997946)
- [Ketoconazole results in decreased activity of CYP3A4 protein] which results in decreased metabolism of Midazolam (PMID 25343516)
- [Ketoconazole results in decreased activity of CYP3A4 protein] which results in decreased metabolism of Testosterone (PMID 25343516)
- [Ketoconazole results in decreased activity of CYP3A4 protein] which results in decreased metabolism of Triazolam (PMID 22447115)
- Ketoconazole results in increased expression of and results in decreased activity of CYP3A4 protein (PMID 25343516)
- CYP3A5 gene polymorphism affects the reaction [Ketoconazole results in decreased metabolism of Tacrolimus] (PMID 19384264)
- CYP3A5 gene polymorphism affects the susceptibility to Ketoconazole (PMID 31102695)
- Ketoconazole inhibits the reaction [Beclomethasone results in increased expression of CYP3A5 mRNA] (PMID 24555085)
- Ketoconazole inhibits the reaction [Budesonide results in increased expression of CYP3A5 mRNA] (PMID 24555085)
- Ketoconazole inhibits the reaction [CYP3A5 protein affects the metabolism of Alfentanil] (PMID 15731592)
- Ketoconazole inhibits the reaction [CYP3A5 protein results in increased hydroxylation of Testosterone] (PMID 31102695)
- Ketoconazole inhibits the reaction [CYP3A5 protein results in increased oxidation of Lithocholic Acid] (PMID 31102695)
- Ketoconazole inhibits the reaction [erdafitinib results in decreased activity of CYP3A5 protein] (PMID 34189909)
- Ketoconazole inhibits the reaction [flunisolide results in increased expression of CYP3A5 mRNA] (PMID 24555085)
- Ketoconazole inhibits the reaction [Fluticasone results in increased expression of CYP3A5 mRNA] (PMID 24555085)
- Ketoconazole inhibits the reaction [Triamcinolone Acetonide results in increased expression of CYP3A5 mRNA] (PMID 24555085)
- CYP51A1 gene inhibits the reaction [Ketoconazole results in decreased chemical synthesis of Ergosterol] (PMID 18694951)
- CYP51A1 gene inhibits the reaction [Ketoconazole results in decreased metabolism of and results in increased abundance of 14-methylergosta-8,24(28)-dien-3,6-diol] (PMID 18694951)
- CYP51A1 gene inhibits the reaction [Ketoconazole results in decreased metabolism of and results in increased abundance of Lanosterol] (PMID 18694951)
- CYP51A1 gene results in decreased susceptibility to Ketoconazole (PMID 18694951)
- Ketoconazole inhibits the reaction [EGF protein results in increased uptake of and results in increased degradation of EGFR protein] (PMID 23125191)
- Ketoconazole inhibits the reaction [Oxygen deficiency results in increased expression of EPO mRNA] (PMID 21566342)
- Ketoconazole inhibits the reaction [Phenobarbital results in increased expression of GSTA1 mRNA] (PMID 16608920)
- Ketoconazole inhibits the reaction [Rifampin results in increased expression of GSTA1 mRNA] (PMID 16608920)
- [Colforsin co-treated with Ketoconazole] results in decreased expression of HMGCR mRNA (PMID 16935330)
- Ketoconazole inhibits the reaction [Cadmium Chloride results in increased expression of HMOX1 protein] (PMID 22659318)
- Ketoconazole promotes the reaction [Calcitriol results in increased expression of HSD17B2 mRNA] (PMID 12040012)
- Ketoconazole promotes the reaction [Colforsin results in increased expression of HSD17B4 mRNA] (PMID 16935330)
- [Colforsin co-treated with Ketoconazole] results in decreased expression of HSD3B2 mRNA (PMID 16935330)
- Ketoconazole inhibits the reaction [Calcifediol results in increased expression of IBSP mRNA] (PMID 21542014)
- Bucladesine inhibits the reaction [Ketoconazole inhibits the reaction [IL4 protein results in increased expression of IGHE mRNA]] (PMID 12230500)
- Bucladesine inhibits the reaction [Ketoconazole inhibits the reaction [IL4 protein results in increased expression of IGHE mRNA alternative form]] (PMID 12230500)
- Ketoconazole inhibits the reaction [IL4 protein results in increased expression of IGHE mRNA] (PMID 12230500)
- Ketoconazole inhibits the reaction [IL4 protein results in increased expression of IGHE mRNA alternative form] (PMID 12230500)
- Ketoconazole promotes the reaction [Calcitriol results in increased expression of IL1RL1 mRNA] (PMID 12040012)
- 1-Methyl-3-isobutylxanthine inhibits the reaction [Ketoconazole results in decreased expression of IL4 mRNA] (PMID 11886533)
- 1-Methyl-3-isobutylxanthine inhibits the reaction [Ketoconazole results in decreased secretion of IL4 protein] (PMID 11886533)
- 4-(5H-dibenzo(a,d)cyclohepten-5-ylidene)-1-(4-(2H-tetrazol-5-yl)butyl)piperidine inhibits the reaction [Ketoconazole inhibits the reaction [[Poly I-C co-treated with IL4 protein] results in decreased secretion of 15-deoxy-delta(12,14)-prostaglandin J2]] (PMID 23688403)
- 4-(5H-dibenzo(a,d)cyclohepten-5-ylidene)-1-(4-(2H-tetrazol-5-yl)butyl)piperidine inhibits the reaction [Ketoconazole inhibits the reaction [[Poly I-C co-treated with IL4 protein] results in decreased secretion of Prostaglandin D2]] (PMID 23688403)
- 4-(5H-dibenzo(a,d)cyclohepten-5-ylidene)-1-(4-(2H-tetrazol-5-yl)butyl)piperidine inhibits the reaction [Ketoconazole inhibits the reaction [[Poly I-C co-treated with IL4 protein] results in increased expression of TSLP mRNA]] (PMID 23688403)
- 4-(5H-dibenzo(a,d)cyclohepten-5-ylidene)-1-(4-(2H-tetrazol-5-yl)butyl)piperidine inhibits the reaction [Ketoconazole inhibits the reaction [[Poly I-C co-treated with IL4 protein] results in increased expression of TSLP protein]] (PMID 23688403)
- Bucladesine inhibits the reaction [Ketoconazole results in decreased expression of IL4 mRNA] (PMID 11886533)
- Bucladesine inhibits the reaction [Ketoconazole results in decreased secretion of IL4 protein] (PMID 11886533)
- Colforsin inhibits the reaction [Ketoconazole results in decreased expression of IL4 mRNA] (PMID 11886533)
- Colforsin inhibits the reaction [Ketoconazole results in decreased secretion of IL4 protein] (PMID 11886533)
- Ketoconazole inhibits the reaction [IL4 protein results in increased chemical synthesis of Cyclic AMP] (PMID 12230500)
- Ketoconazole inhibits the reaction [[Poly I-C co-treated with IL4 protein] results in decreased secretion of 15-deoxy-delta(12,14)-prostaglandin J2] (PMID 23688403)
- Ketoconazole inhibits the reaction [[Poly I-C co-treated with IL4 protein] results in decreased secretion of Prostaglandin D2] (PMID 23688403)
- Ketoconazole inhibits the reaction [[Poly I-C co-treated with IL4 protein] results in increased degradation of NFKBIA protein] (PMID 23688403)
- Ketoconazole inhibits the reaction [[Poly I-C co-treated with IL4 protein] results in increased expression of TSLP mRNA] (PMID 23688403)
- Ketoconazole inhibits the reaction [[Poly I-C co-treated with IL4 protein] results in increased expression of TSLP protein] (PMID 23688403)
- Ketoconazole inhibits the reaction [[Poly I-C co-treated with IL4 protein] results in increased secretion of Thromboxane B2] (PMID 23688403)
- Ketoconazole promotes the reaction [[Poly I-C co-treated with IL4 protein] results in increased secretion of Dinoprostone] (PMID 23688403)
- 1-Methyl-3-isobutylxanthine inhibits the reaction [Ketoconazole results in decreased expression of IL5 mRNA] (PMID 11886533)
- 1-Methyl-3-isobutylxanthine inhibits the reaction [Ketoconazole results in decreased secretion of IL5 protein] (PMID 11886533)
- Bucladesine inhibits the reaction [Ketoconazole results in decreased expression of IL5 mRNA] (PMID 11886533)
- Bucladesine inhibits the reaction [Ketoconazole results in decreased secretion of IL5 protein] (PMID 11886533)
- Colforsin inhibits the reaction [Ketoconazole results in decreased expression of IL5 mRNA] (PMID 11886533)
- Colforsin inhibits the reaction [Ketoconazole results in decreased secretion of IL5 protein] (PMID 11886533)
- KCNH2 protein mutant form results in decreased susceptibility to Ketoconazole (PMID 16542653)
- Ketoconazole binds to and results in decreased activity of KCNH2 protein (PMID 15272206)
- [Ketoconazole co-treated with desloratadine co-treated with Loratadine] results in decreased activity of KCNH2 protein (PMID 29143966)
- [Ketoconazole co-treated with desloratadine] results in decreased activity of KCNH2 protein (PMID 29143966)
- [Ketoconazole co-treated with Loratadine] results in decreased activity of KCNH2 protein (PMID 29143966)
- Terfenadine promotes the reaction [Ketoconazole results in decreased activity of KCNH2 protein] (PMID 9694927)
- [Goserelin co-treated with Dutasteride co-treated with bicalutamide co-treated with Ketoconazole] results in decreased expression of KLK3 protein (PMID 24323034)
- Ketoconazole promotes the reaction [Calcitriol results in increased expression of KLK6 mRNA] (PMID 26485663)
- Ketoconazole inhibits the reaction [Chenodeoxycholic Acid promotes the reaction [NR1H4 protein binds to NCOA1 protein]] (PMID 16819505)
- Ketoconazole inhibits the reaction [NR1I2 protein binds to NCOA1 protein] (PMID 12072427, 17998298, 23525103)
- Ketoconazole inhibits the reaction [Paclitaxel promotes the reaction [NR1I2 protein binds to NCOA1 protein]] (PMID 16819505)
- Ketoconazole inhibits the reaction [piperine promotes the reaction [NCOA1 protein binds to NR1I2 protein]] (PMID 23707768)
- Ketoconazole inhibits the reaction [Rifampin promotes the reaction [NR1I2 protein binds to NCOA1 protein]] (PMID 16819505, 17438109, 17998298)
- Ketoconazole inhibits the reaction [NCOR2 protein binds to NR1I2 protein] (PMID 29356861)
- Ketoconazole inhibits the reaction [NR1I2 protein binds to NCOR2 protein] (PMID 12072427)
- NFE2L2 protein promotes the reaction [Ketoconazole inhibits the reaction [Benzo(a)pyrene results in increased abundance of Reactive Oxygen Species]] (PMID 21753779)
- NFE2L2 protein promotes the reaction [Ketoconazole inhibits the reaction [TNF protein results in increased abundance of Reactive Oxygen Species]] (PMID 21753779)
- Ketoconazole inhibits the reaction [T0901317 results in increased activity of NR1H2 protein] (PMID 16819505)
- Ketoconazole inhibits the reaction [T0901317 results in increased activity of NR1H3 protein] (PMID 16819505)
- Ketoconazole inhibits the reaction [Chenodeoxycholic Acid results in increased activity of NR1H4 protein] (PMID 16819505)
- Ketoconazole binds to and results in decreased activity of NR1I2 protein (PMID 17998298, 23525103)
- [Ketoconazole co-treated with Rifampin] results in increased activity of NR1I2 protein (PMID 20869355)
- Ketoconazole inhibits the reaction [NR1I2 protein results in decreased uptake of and results in decreased metabolism of Glucose] (PMID 26616219)
- Ketoconazole inhibits the reaction [Paclitaxel results in increased activity of NR1I2 protein] (PMID 16819505)
- Ketoconazole inhibits the reaction [Rifampin binds to and results in increased activity of NR1I2 protein] (PMID 17998298)
- Ketoconazole inhibits the reaction [Rifampin results in increased activity of NR1I2 protein] (PMID 16608920, 16819505, 17438109)
- NR1I2 protein mutant form results in decreased susceptibility to Ketoconazole (PMID 17438109)
- Ketoconazole binds to and results in decreased activity of NR1I3 protein alternative form (PMID 20869355)
- [Ketoconazole co-treated with PK 11195] results in decreased activity of NR1I3 protein alternative form (PMID 20869355)
- Ketoconazole inhibits the reaction [Dexamethasone results in increased expression of NR1I3 mRNA] (PMID 16608920)
- Ketoconazole inhibits the reaction [Phenobarbital results in increased activity of NR1I3 protein] (PMID 16819505)
- Ketoconazole inhibits the reaction [Dexamethasone binds to and results in increased activity of NR3C1 protein] (PMID 16608920)
- PTGER2 protein results in increased susceptibility to Ketoconazole (PMID 16784723)
- PTGER3 protein results in increased susceptibility to Ketoconazole (PMID 16784723)
- Bucladesine inhibits the reaction [Ketoconazole inhibits the reaction [Dinoprostone results in increased expression of PTGS2 mRNA]] (PMID 12164941)
- Bucladesine inhibits the reaction [Ketoconazole inhibits the reaction [Dinoprostone results in increased expression of PTGS2 protein]] (PMID 12164941)
- Ketoconazole inhibits the reaction [Dinoprostone results in increased expression of PTGS2 mRNA] (PMID 12164941)
- Ketoconazole inhibits the reaction [Dinoprostone results in increased expression of PTGS2 protein] (PMID 12164941)
- Ketoconazole inhibits the reaction [Calcifediol results in increased expression of RUNX2 mRNA] (PMID 21542014)
- Ketoconazole promotes the reaction [Calcitriol results in increased expression of SEMA3B mRNA] (PMID 12040012)
- Ketoconazole promotes the reaction [Calcitriol results in increased expression of SERPINB1 mRNA] (PMID 26485663)
- Ketoconazole promotes the reaction [Calcitriol results in decreased expression of SERPINB3 mRNA] (PMID 12040012)
- Ketoconazole inhibits the reaction [SLC47A1 protein results in increased uptake of 1-Methyl-4-phenylpyridinium] (PMID 22419765)
- Ketoconazole inhibits the reaction [SLC47A2 protein results in increased uptake of 1-Methyl-4-phenylpyridinium] (PMID 22419765)
- Ketoconazole inhibits the reaction [Biological Products results in increased phosphorylation of and results in increased activity of STAT1 protein] (PMID 24471457)
- [Goserelin co-treated with Dutasteride co-treated with bicalutamide co-treated with Ketoconazole] results in decreased expression of TMPRSS2 protein (PMID 24323034)
- Ketoconazole inhibits the reaction [Calcifediol inhibits the reaction [Lipopolysaccharides results in increased expression of TNF mRNA]] (PMID 11135059)
- Ketoconazole inhibits the reaction [Calcifediol inhibits the reaction [Lipopolysaccharides results in increased expression of TNF protein]] (PMID 11135059)
- Ketoconazole inhibits the reaction [TNF protein results in increased abundance of Reactive Oxygen Species] (PMID 21753779)
- Ketoconazole inhibits the reaction [TNF protein results in increased secretion of Thromboxane B2] (PMID 16784723)
